C4A (complement component 4A (Rodgers blood group))
Signalling relations curated in SPIKE. Organism: Homo sapiens.

Member of: complement C4 components (family)
Interacts with: CST3 (IP) [PMID 16713569]; APC (Y2H) [PMID 20936779]